# KSHV E3 SUMO-protein ligase K-bZIP
KEGG ortholog K21655
Symbol: K8

Pathways:
- Kaposi sarcoma-associated herpesvirus infection (map05167)

Functional classification:
- KEGG Orthology (KO) > Brite Hierarchies > Protein families: signaling and cellular processes > Viral proteins
- Viral proteins > dsDNA viruses > Kaposi's sarcoma-associated herpesvirus (Human herpesvirus 8)

References:
- Lin SF et al. Kaposi's sarcoma-associated herpesvirus encodes a bZIP protein with homology to BZLF1 of Epstein-Barr virus. J Virol 73:1909-17 (1999) PMID:9971770
